Data on one enzyme class from the literature (BRENDA)
Reaction: UDP-alpha-D-glucose + 2,4-dihydroxy-2H-1,4-benzoxazin-3(4H)-one = UDP + (2R)-4-hydroxy-3-oxo-3,4-dihydro-2H-1,4-benzoxazin-2-yl beta-D-glucopyranoside

von Rad, U.; Huttl, R.; Lottspeich, F.; Gierl, A.; Frey, M. Two glucosyltransferases are involved in detoxification of benzoxazinoids in maize (2001), Plant J., 28, 633-642.
Organisms: Zea mays
Natural substrates and products: UDP-glucose + 2,4-dihydroxy-7-methoxy-2H-1,4-benzoxazin-3(4H)-one -> UDP + 2,4-dihydroxy-7-methoxy-2H-1,4-benzoxazin-3(4H)-one 2-D-glucoside (involved in detoxification of benzoxazinoids)
Substrates and products: UDP-glucose + 2,4-dihydroxy-2H-1,4-benzoxazin-3(4H)-one -> UDP + 2,4-dihydroxy-2H-1,4-benzoxazin-3(4H)-one 2-D-glucoside; UDP-glucose + 2,4-dihydroxy-7-methoxy-2H-1,4-benzoxazin-3(4H)-one -> UDP + 2,4-dihydroxy-7-methoxy-2H-1,4-benzoxazin-3(4H)-one 2-D-glucoside; UDP-glucose + 2-hydroxy-2H-1,4-benzoxazin-3(4H)-one -> UDP + 2-hydroxy-2H-1,4-benzoxazin-3(4H)-one 2-D-glucoside (low glucosylation efficiency); UDP-glucose + 2-hydroxy-7-methoxy-2H-1,4-benzoxazin-3(4H)-one -> UDP + 2-hydroxy-7-methoxy-2H-1,4-benzoxazin-3(4H)-one 2-D-glucoside
KM: 0.061 mM for 2,4-dihydroxy-2H-1,4-benzoxazin-3(4H)-one (BX8-gene encoded protein); 0.071 mM for 2,4-dihydroxy-7-methoxy-2H-1,4-benzoxazin-3(4H)-one (BX9-gene encoded protein); 0.081 mM for UDP-glucose (BX8-gene encoded protein); 0.081 mM for 2,4-dihydroxy-7-methoxy-2H-1,4-benzoxazin-3(4H)-one (BX8-gene encoded protein); 0.096 mM for UDP-glucose (BX9-gene encoded protein); 1.3 mM for 2,4-dihydroxy-2H-1,4-benzoxazin-3(4H)-one (BX9-gene encoded protein)
Specific activity: 0.5 µmol/min/mg (2-hydroxy-2H-1,4-benzoxazin-3(4H)-one, BX8-gene encoded protein); 0.5 µmol/min/mg (2-hydroxy-2H-1,4-benzoxazin-3(4H)-one, BX9-gene encoded protein); 1.4 µmol/min/mg (2-hydroxy-7-methoxy-2H-1,4-benzoxazin-3(4H)-one, BX8-gene encoded protein); 2.6 µmol/min/mg (2,4-dihydroxy-2H-1,4-benzoxazin-3(4H)-one as substrate, BX9-gene encoded protein); 6 µmol/min/mg (2-hydroxy-7-methoxy-2H-1,4-benzoxazin-3(4H)-one, BX9-gene encoded protein); 13 µmol/min/mg (2,4-dihydroxy-7-methoxy-2H-1,4-benzoxazin-3(4H)-one as substrate, BX9-gene encoded protein); 13.4 µmol/min/mg (2,4-dihydroxy-2H-1,4-benzoxazin-3(4H)-one as substrate, BX8-gene encoded protein); 24 µmol/min/mg (2,4-dihydroxy-7-methoxy-2H-1,4-benzoxazin-3(4H)-one as substrate, BX8-gene encoded protein)
Molecular weight: 48000 Da (gel filtration)
Cloning: expressed in Escherichia coli; transfected into Arabidopsis

Bailey, B.A.; Larson, R.L. Hydroxamic acid glucosyltransferases from maize seedlings (1989), Plant Physiol., 90, 1071-1076.
Organisms: Zea mays
Natural substrates and products: UDP-glucose + 2,4-dihydroxy-7-methoxy-2H-1,4-benzoxazin-3(4H)-one -> UDP + 2,4-dihydroxy-7-methoxy-2H-1,4-benzoxazin-3(4H)-one 2-D-glucoside
Substrates and products: UDP-glucose + 2,4-dihydroxy-1,4-benzoxazin-3-one -> UDP + 2,4-dihydroxy-2H-1,4-benzoxazin-3-one 2-D-glucoside (peak 1 glucosyltransferase has 3.6% of activity compared to activity towards 2,4-dihydroxy-7-methoxy-2H-1,4-benzoxazin-3(4H)-one, peak 2 glucosyltransferase has 57% of activity compared to activity towards 2,4-dihydroxy-7-methoxy-2H-1,4-benzoxazin-3(4H)-one)
Cofactors: ascorbate (at 5 mM, stimulation of 42%)
Metals and ions: CaCl2 (5 mM, stimulation); MgCl2 (5 mM, stimulation)
Activators (+): 2-mercaptoethanol (5 mM, stimulation of 79%); ascorbate (at 5 mM, stimulation of 42%); dithioerythritol (5 mM, stimulation of 96%); glutathione (5 mM, stimulation of 92%)
Inhibitors (-): Cu2+ (5 mM, 3% remaining activity); EDTA (16% decrease of activity); Fe2+ (5 mM, 5% remaining activity); N-ethylmaleimide (at 1 mM, 96% decrease of activity, after addition of dithioerythritol, full activity)
KM: 0.174 mM for 2,4-dihydroxy-7-methoxy-2H-1,4-benzoxazin-3(4H)-one (enzyme in peak 2); 0.217 mM for 2,4-dihydroxy-7-methoxy-2H-1,4-benzoxazin-3(4H)-one (enzyme in peak 1); 0.28 mM for UDPglucose (reaction with 2,4-dihydroxy-1,4-benzoxazin-3-one, enzyme in peak 2); 0.286 mM for UDPglucose (reaction with 2,4-dihydroxy-7-methoxy-2H-1,4-benzoxazin-3(4H)-one, enzyme in peak 1); 0.638 mM for 2,4-dihydroxy-1,4-benzoxazin-3-one (enzyme in peak 2)
Specific activity: 1.218 µmol/min/mg (enzyme in peak 1 and peak 2)
Source tissue: seedling
Molecular weight: 50000 Da (gel filtration, both peaks)
pH optimum: 8.5
pH range: 6.5-10 (10% of maximal activity at pH 6.5 and 30% of maximal activity at pH 10.0)
Temperature optimum: 37 °C (assay at); 45 °C
Temperature range: 25-55 °C (88% of maximal activity at 55°C, 60% of maximal activity at 25°C)
Purification: partial, activity elutes from Q-Sepharose column in two peaks, named peak 1 and peak 2, exhibiting different activities towards substrates

Enzyme: EC 2.4.1.202: 2,4-dihydroxy-7-methoxy-2H-1,4-benzoxazin-3(4H)-one 2-D-glucosyltransferase.
Class: Transferases > Glycosyltransferases > Hexosyltransferases
Synonyms: uridine diphosphoglucose-2,4-dihydroxy-7-methoxy-2H-1,4-benzoxazin-3(4H)-one 2-glucosyltransferase
BRENDA pathways: benzoxazinoid glucosides biosynthesis
KEGG pathways: Benzoxazinoid biosynthesis; Biosynthesis of secondary metabolites
MetaCyc pathways: DIBOA-glucoside biosynthesis
von Rad 2001, Protein: two different enzymes with different substrate specificities, genes Bx8 and Bx9
Bailey 1989, Protein: two different enzymes with different substrate specificities, genes Bx8 and Bx9